Organism: Homo sapiens
Category: Metabolite Pathway / Drug Action

Summary
Chlorcyclizine is an H1 antihistamine. H1-antihistamines interfere with the agonist action of histamine at the H1 receptor and are administered to attenuate inflammatory process in order to treat conditions such as allergic rhinitis, allergic conjunctivitis, and urticaria. H1-antihistamines act on H1 receptors in T-cells to inhibit the immune response, in blood vessels to constrict dilated blood vessels, and in smooth muscles of lungs and intestines to relax those muscles. H1-antihistamines interfere with the agonist action of histamine at the H1 receptor and are administered to attenuate inflammatory process in order to treat conditions such as allergic rhinitis, allergic conjunctivitis, and urticaria. Reducing the activity of the NF-κB immune response transcription factor through the phospholipase C and the phosphatidylinositol (PIP2) signalling pathways also decreases antigen presentation and the expression of pro-inflammatory cytokines, cell adhesion molecules, and chemotactic factors. Furthermore, lowering calcium ion concentration leads to increased mast cell stability which reduces further histamine release. First-generation antihistamines readily cross the blood-brain barrier and cause sedation and other adverse central nervous system (CNS) effects (e.g. nervousness and insomnia). Second-generation antihistamines are more selective for H1-receptors of the peripheral nervous system (PNS) and do not cross the blood-brain barrier. Consequently, these newer drugs elicit fewer adverse drug reactions.

Proteins
Nuclear factor NF-kappa-B p105 subunit (NFKB1, P19838); Inositol 1,4,5-trisphosphate receptor type 1 (ITPR1, Q14643); Protein kinase C alpha type (PRKCA, P17252); Voltage-dependent P/Q-type calcium channel subunit alpha-1A (CACNA1A, O00555); Voltage-dependent L-type calcium channel subunit beta-1 (CACNB1, Q02641); Voltage-dependent calcium channel subunit alpha-2/delta-2 (CACNA2D2, Q9NY47); Histamine H1 receptor (HRH1, P35367); Phospholipase

Genes in the diagram
PRKCB, GNAQ, PLCB1

Compounds and other labels in the diagram
Antigen; Calcium; Chlorcyclizine; diacylglycerol; Histamine; Inhibition; Inositol 1,4,5-trisphosphate; Phosphatidylinositol 4,5-bisphosphate; Protein

References
PMID 22035879, PMID 7913608, PMID 2174351, PMID 29126136, PMID 11118617, PMID 10760467, PMID 9628581, PMID 7945203, PMID 7852357, PMID 7500840, PMID 11176968, PMID 10049321, PMID 8898206, PMID 1385409, PMID 1309651, PMID 7916667, PMID 9880589, PMID 10766861

Pathway: Chlorcyclizine H1-Antihistamine Immune Response Action Pathway (SMP0175115, PW176802)